Type: protein
Organism: Homo sapiens

Curated causal relations that act on it:
Ub:E2 (complex: E2 conjugating enzyme, Ubiquitin) up-regulates the activity of [this protein] by ubiquitination.
  Evidence (PMID 34199813; Homo sapiens): The ubiquitination process is mediated sequentially by three classes of enzymes consisting of a Ub-activating enzyme E1, a Ub-conjugating enzyme E2, and a Ub ligase E3. Ub is first activated by E1 in an adenosine 5′-triphosphate (ATP)-dependent manner t

Regulated entity: RING1
Identifier: Q06587
Protein name: E3 ubiquitin-protein ligase RING1